RHEA:57976: ginsenoside 20-O-glucosyltransferase

Enzyme classification: EC 2.4.1.363, ginsenoside 20-O-glucosyltransferase
Equation: (20S)-protopanaxadiol + UDP-alpha-D-glucose = (20S)-ginsenoside C-K + UDP + H(+)
Participants:
- (20S)-protopanaxadiol: CHEBI:75950; formula C30H52O3, charge 0; SMILES CC(C)=CCC[C@](C)(O)[C@H]1CC[C@]2(C)[C@@H]1[C@H](O)C[C@@H]1[C@@]3(C)CC[C@H](O)C(C)(C)[C@@H]3CC[C@]12C
- UDP-alpha-D-glucose [UDP-α-D-glucose(2−)]: CHEBI:58885; formula C15H22N2O17P2, charge -2; SMILES O=c1ccn([C@@H]2O[C@H](COP(=O)([O-])OP(=O)([O-])O[C@H]3O[C@H](CO)[C@@H](O)[C@H](O)[C@H]3O)[C@@H](O)[C@H]2O)c(=O)[nH]1
- (20S)-ginsenoside C-K [ginsenoside C-K]: CHEBI:77146; formula C36H62O8, charge 0; SMILES CC(C)=CCC[C@](C)(O[C@@H]1O[C@H](CO)[C@@H](O)[C@H](O)[C@H]1O)[C@H]1CC[C@]2(C)[C@@H]1[C@H](O)C[C@@H]1[C@@]3(C)CC[C@H](O)C(C)(C)[C@@H]3CC[C@]12C
- UDP [UDP(3−)]: CHEBI:58223; formula C9H11N2O12P2, charge -3; SMILES O=c1ccn([C@@H]2O[C@H](COP(=O)([O-])OP(=O)([O-])[O-])[C@@H](O)[C@H]2O)c(=O)[nH]1
- H(+) [hydron]: CHEBI:15378; formula H, charge 1; SMILES [H+]
Reaction SMILES (left to right): [H][C@]12C[C@@H](O)[C@]3([H])[C@@]([H])([C@@](C)(O)CCC=C(C)C)CC[C@@]3(C)[C@]1(C)CC[C@@]1([H])C(C)(C)[C@@H](O)CC[C@]21C.O=C1C=CN([C@@H]2O[C@H](COP(=O)([O-])OP(=O)([O-])O[C@H]3O[C@H](CO)[C@@H](O)[C@H](O)[C@H]3O)[C@@H](O)[C@H]2O)C(=O)N1>>[H][C@]12C[C@@H](O)[C@]3([H])[C@@]([H])([C@](C)(CCC=C(C)C)O[C@@H]4O[C@H](CO)[C@@H](O)[C@H](O)[C@H]4O)CC[C@@]3(C)[C@]1(C)CC[C@@]1([H])C(C)(C)[C@@H](O)CC[C@]21C.O=C1C=CN([C@@H]2O[C@H](COP(=O)([O-])OP(=O)([O-])[O-])[C@@H](O)[C@H]2O)C(=O)N1.[H+]
Status: approved, chemically balanced.
Cross-references: MetaCyc RXN-19697

Enzymes curated in Swiss-Prot (4 proteins, 1 organisms):
- Panax ginseng (Korean ginseng): UGT1, UDP-glycosyltransferase 1 (A0A068J840; physiological direction left-to-right; experimental; PMID:24603359, PMID:26032089); UGT71A27, UDP-glycosyltransferase 71A27 (A0A0A7HB61; physiological direction left-to-right; experimental; PMID:25320211); UGT101, UDP-glycosyltransferase 101 (A0A0K0PVM5; physiological direction left-to-right; experimental; PMID:26032089); UGT100, UDP-glycosyltransferase 100 (A0A0K0PVW1; physiological direction left-to-right; experimental; PMID:26032089)

Literature: PMID:24603359, PMID:26032089
